DER1 (SGD:S000000405)
Organism: Saccharomyces cerevisiae S288C
Type: Gene Ontology causal activity model

Annotated activities:
- DER1 has misfolded protein binding [direct assay: PMID 24292014]
- DER1 acts in retrograde protein transport, ER to cytosol [mutant phenotype: PMID 24292014]
- DER1 acts in misfolded protein transport [mutant phenotype: PMID 24292014]
- DER1 acts in ERAD pathway [mutant phenotype: PMID 8631297]
Other statements:
- DER1 (located in endoplasmic reticulum membrane) [direct assay: PMID 8631297]
- DER1 (part of Hrd1p ubiquitin ligase ERAD-L complex) [direct assay: PMID 16873066]